Drug: Stearic acid (JP18/NF)
KEGG drug D00119

Properties
* Formula: C18H36O2
* Exact mass: 284.2715
* Mol weight: 284.48

Efficacy
* Pharmaceutic aid (emulsion adjunct, tablet and capsule lubricant)

Classification
* Risk category of Japanese OTC drugs > Third-class OTC drugs > Inorganic and organic chemicals > Stearic acid
* Drugs listed in the Japanese Pharmacopoeia > Chemicals

Comment
* Same as: C01530

Cross-references
* CAS: 57-11-4
* PubChem: 7847187
* PDB-CCD: STE[PDBj]
* LigandBox: D00119
* NIKKAJI: J1.379J
